Pathway: lipid IV(A) biosynthesis
Organism: Nitrosococcus oceani (strain ATCC 19707 / BCRC 17464 / JCM 30415 / NCIMB 11848 / C-107)

Class: Glycolipid biosynthesis

Sub-pathway: lipid IV(A) from (3R)-3-hydroxytetradecanoyl-[acyl-carrier-protein] and UDP-N-acetyl-alpha-D-glucosamine
Step 2 of 6: UDP-3-O-acyl-N-acetylglucosamine deacetylase, gene lpxC (Noc_2854), UniProt Q3J796, EC 3.5.1.108
  a UDP-3-O-[(3R)-3-hydroxyacyl]-N-acetyl-alpha-D-glucosamine + H2O = a UDP-3-O-[(3R)-3-hydroxyacyl]-alpha-D-glucosamine + acetate [RHEA:67816]
  Cofactors: Zn(2+)
  Evidence for the pathway: by sequence model
Step 4 of 6: UDP-2,3-diacylglucosamine hydrolase, gene lpxH (Noc_2252), UniProt Q3J8Y6, EC 3.6.1.54
  UDP-2-N,3-O-bis[(3R)-3-hydroxytetradecanoyl]-alpha-D-glucosamine + H2O = 2-N,3-O-bis[(3R)-3-hydroxytetradecanoyl]-alpha-D-glucosaminyl 1-phosphate + UMP + 2 H(+) [RHEA:25213]
  Cofactors: Mn(2+)
  Location: Cell inner membrane; Peripheral membrane protein; Cytoplasmic side
  Function: Hydrolyzes the pyrophosphate bond of UDP-2,3-diacylglucosamine to yield 2,3-diacylglucosamine 1-phosphate (lipid X) and UMP by catalyzing the attack of water at the alpha-P atom. Involved in the biosynthesis of lipid A, a phosphorylated glycolipid that anchors the lipopolysaccharide to the outer membrane of the cell.
  Evidence for the pathway: by sequence model
Step 6 of 6: Tetraacyldisaccharide 4'-kinase, gene lpxK (Noc_2676), UniProt Q3J7R7, EC 2.7.1.130
  a lipid A disaccharide + ATP = a lipid IVA + ADP + H(+) [RHEA:67840]
  Evidence for the pathway: by sequence model
